Organism: Escherichia coli (strain 55989 / EAEC)

Sub-pathway: S-adenosylmethioninamine from S-adenosyl-L-methionine
Step 1 of 1: S-adenosylmethionine decarboxylase proenzyme, gene speD (EC55989_0113), UniProt B7LFY7, EC 4.1.1.50
  S-adenosyl-L-methionine + H(+) = S-adenosyl 3-(methylsulfanyl)propylamine + CO2 [RHEA:15981]
  Cofactors: pyruvate
  Function: Catalyzes the decarboxylation of S-adenosylmethionine to S-adenosylmethioninamine (dcAdoMet), the propylamine donor required for the synthesis of the polyamines spermine and spermidine from the diamine putrescine.
  Evidence for the pathway: by sequence model

Pathway: S-adenosylmethioninamine biosynthesis (amine and polyamine biosynthesis) in Escherichia coli (strain 55989 / EAEC).
